YNR066C (SGD:S000005349)
Organism: Saccharomyces cerevisiae S288C
Type: Gene Ontology causal activity model

Annotated activities:
- YNR066C has no recorded biological process [no data found: GO_REF:0000015]
- YNR066C has no recorded molecular function [no data found: GO_REF:0000015]
Other statements:
- YNR066C (located in fungal-type vacuole) [high throughput direct assay: PMID 26928762]
- YNR066C (located in membrane) [direct assay: PMID 11935221]